Ligand: compound 4d [PMID: 21851057]
Type: synthetic organic

Targets:
1. bromodomain containing 2 [BRD2] (inhibitor, inhibition; pIC50 5.8; human; PMID 21851057)
2. bromodomain containing 4 [BRD4] (inhibitor, inhibition; pIC50 5.3; human; PMID 21851057)